Relations of Homo sapiens ECEL1P2 in Comparative Toxicogenomics Database, through Pathway Commons
This database curates links between chemicals and genes. Its gene-to-gene pairs are inferred by rule, often only because both genes are linked to the same chemical, so the cited papers may not show a direct effect.

ECEL1P2 is affected by CGP 52608 [PMID 28238834]; Resveratrol [PMID 23557933]; benzo[a]pyrene [PMID 27901495]; bisphenol A [PMID 33476716]; bisphenol F [PMID 33476716]; ethylparaben [PMID 37690743]; propanal [PMID 26079696]; silicon dioxide [PMID 34973136]; titanium dioxide [PMID 34973136].
ECEL1P2 is in a complex with RORA.